16alpha,22,26-trihydroxycholesterol (cpd45814) in ModelSEED biochemistry

formula C27H46O4, charge 0, mass 434.658; SMILES CC(CO)CC[C@@H](O)[C@@H](C)[C@H]1[C@H](O)C[C@H]2[C@@H]3CC=C4C[C@@H](O)CC[C@]4(C)[C@H]3CC[C@]12C; InChIKey HJMSZKKOQIZOLJ-FHHVFETLSA-N

MetaCyc CPD-22277

Formed in:
- O2 + 2-Oxoglutarate + 22,26-dihydroxycholesterol => CO2 + Succinate + 16alpha,22,26-trihydroxycholesterol (rxn59761)
Consumed in:
- Acceptor + 16alpha,22,26-trihydroxycholesterol <=> Donor-H2 + furostanol-26-alcohol (rxn60525)